ARAP1-AS1 (Homo sapiens): relations recorded in Comparative Toxicogenomics Database
This database curates links between chemicals and genes. Its gene-to-gene pairs are inferred by rule, often only because both genes are linked to the same chemical, so the cited papers may not show a direct effect.

ARAP1-AS1 controls expression of ARAP1 [PMID 33656867].
ARAP1-AS1 is affected by hydroxyl [PMID 33656867]; ozone [PMID 33656867]; sodium arsenite [PMID 34032870].